Regulated entity: HSD17B10
Type: protein
Organism: Homo sapiens
Identifier: Q99714
Protein name: 3-hydroxyacyl-CoA dehydrogenase type-2

Curated causal relations that act on it:
- PRKN (E3 ubiquitin-protein ligase parkin) destabilizes HSD17B10 by ubiquitination.
  Evidence (PMID 25591737; Chlorocebus aethiops, COS-7 cell): This study identifies the multifunctional PD-related mitochondrial matrix enzyme 17-β hydroxysteroid dehydrogenase type 10 (HSD17B10) as a new Parkin substrate.